Reaction: H+ + NADPH + Testosterone <-> NADP+ + 4-Androstenediol (SABIO-RK)

Oryctolagus cuniculus: carbonyl reductase (NADPH) (EC 1.1.1.184).
  H+ + Testosterone + NADPH => 4-Androstenediol + NADP+; rate law Michaelis-Menten; pH 5.4, 25 °C; concentration(Testosterone) 0 to 0.001 M, Km(Testosterone) 0.00022 M, concentration(NADPH) 8e-05 M, Vmax 8.5e-05 mol s^-1 g^-1